Relations of Homo sapiens PFKFB1 in Recon X, through Pathway Commons
These relations were computed from reaction records, so a cited paper may support only one of the underlying steps.

PFKFB1 catalyses a step that follows the step catalysed by ACSS1 [PMID 7061426, 7150652, 8717435, 16906315]; ACSS2 [PMID 7061426, 7150652, 8717435, 16906315]; ACSS3 [PMID 7061426, 7150652, 8717435, 16906315]; FBP2 [PMID 2837207, 3052289, 7574501, 9382095, 9464277, 9678974 and 3 more]; GNPDA1 [PMID 2837207, 3052289, 7574501, 9438414, 9464277, 9714720 and 5 more]; GNPDA2 [PMID 2837207, 3052289, 7574501, 9438414, 9464277, 9714720 and 5 more]; GPI [PMID 819039, 2241164, 8530082, 12379646, 19064002]; HK1; HK2; HK3; HKDC1; MPI [PMID 12379646]; TALDO1 [PMID 2837207, 3052289, 7574501, 8300619, 9464277, 10095107 and 4 more]; TKT [PMID 2837207, 3052289, 7574501, 8419340, 9357955, 9464277 and 3 more]; TKTL2 [PMID 12379646].
PFKFB1 catalyses a step that precedes the step catalysed by ALDH5A1 [PMID 4276999, 11945275]; GFPT1 [PMID 1460020, 7574501, 8119488, 10198162, 10329961, 11029283 and 8 more]; GFPT2 [PMID 1460020, 7574501, 8119488, 10198162, 10329961, 11029283 and 8 more]; GPI [PMID 819039, 2241164, 7574501, 7989588, 8119488, 8530082 and 11 more]; KIAA0319 [PMID 4276999, 11945275]; MPI [PMID 3080572, 7574501, 8119488, 8307007, 9525984, 9585601 and 11 more]; PFKL [PMID 2960695, 6444721, 6451249, 7574501, 7825568, 8117307 and 10 more]; PFKM [PMID 2960695, 4241008, 6444721, 6451249, 7574501, 7825568 and 10 more]; PFKP [PMID 2960695, 4241008, 6444721, 6451249, 7574501, 7825568 and 10 more]; TALDO1 [PMID 7574501, 8119488, 10329961, 11029283, 11034341, 11283793 and 9 more]; TKT; TKTL2.
PFKFB1 controls consumption of D-fructose 6-phosphate(2-); beta-D-fructofuranose 2,6-bisphosphate(4-) [PMID 12379646].
PFKFB1 controls production of D-fructose 6-phosphate(2-); beta-D-fructofuranose 2,6-bisphosphate(4-) [PMID 12379646].